CAT8 (SGD:S000004893)
GO-CAM causal activity model. Organism: Saccharomyces cerevisiae S288C.

Annotated activities:
- CAT8 has DNA-binding transcription activator activity, RNA polymerase II-specific [PMID 14685767]
- CAT8 has RNA polymerase II cis-regulatory region sequence-specific DNA binding [PMID 10540293]
- CAT8 acts in positive regulation of transcription by RNA polymerase II (part of positive regulation of gluconeogenesis) [PMID 11024040]
- CAT8 acts in positive regulation of transcription by RNA polymerase II (part of positive regulation of glyoxylate cycle) [PMID 11024040]
- CAT8 has zinc ion binding [PMID 30358795]
Other statements:
- CAT8 (located in cytoplasm) [PMID 22842922]
- CAT8 (located in nucleus) [PMID 22842922]